Threonine and Lysine Metabolism in Blattabacterium cuenoti
Subsystem of González-Domenech2012_MetabolicNetwork_iCG238 (BioModels MODEL1110130000), a genome-scale metabolic model of Blattabacterium cuenoti. It holds 12 reactions and 12 genes.

- L-Aspartate_C4H6NO4 + ATP_C10H12N5O13P3 → 4-Phospho-L-aspartate + ADP_C10H12N5O10P2 in the cytosol. aspartate kinase (EC 2.7.2.4), encoded by BLBBGE_501.
- 4-Phospho-L-aspartate + H+_H + Nicotinamide adenine dinucleotide phosphate - reduced_C21H26N7O17P3 → L-Aspartate 4-semialdehyde_C4H7NO3 + Nicotinamide adenine dinucleotide phosphate_C21H25N7O17P3 + Phosphate_HO4P in the cytosol. aspartate-semialdehyde dehydrogenase (EC 1.2.1.11), encoded by BLBBGE_299.
- L-Aspartate 4-semialdehyde_C4H7NO3 + Pyruvate_C3H3O3 → 2,3-Dihydrodipicolinate + H+_H + 2 H2O_H2O in the cytosol. dihydrodipicolinate synthase (EC 4.2.1.52), encoded by BLBBGE_210.
- 2,3-Dihydrodipicolinate + H+_H + Nicotinamide adenine dinucleotide phosphate - reduced_C21H26N7O17P3 → Nicotinamide adenine dinucleotide phosphate_C21H25N7O17P3 + 2,3,4,5-Tetrahydrodipicolinate in the cytosol. dihydrodipicolinate reductase (NADPH) (EC 1.3.1.26), encoded by BLBBGE_551.
- H2O_H2O + Succinyl-CoA_C25H35N7O19P3S + 2,3,4,5-Tetrahydrodipicolinate ⇌ Coenzyme A_C21H32N7O16P3S + N-Succinyl-2-L-amino-6-oxoheptanedioate_C11H12NO8 in the cytosol. tetrahydrodipicolinate succinylase (EC 2.3.1.117), encoded by BLBBGE_467.
- 2-Oxoglutarate + N-Succinyl-LL-2,6-diaminoheptanedioate_C11H16N2O7 ⇌ L-Glutamate_C5H8NO4 + N-Succinyl-2-L-amino-6-oxoheptanedioate_C11H12NO8 in the cytosol. succinyldiaminopimelate transaminase (EC 2.6.1.17), encoded by (BLBBGE_315) or (BLBBGE_623).
- H2O_H2O + N-Succinyl-LL-2,6-diaminoheptanedioate_C11H16N2O7 → LL-2,6-Diaminoheptanedioate_C7H14N2O4 + Succinate_C4H4O4 in the cytosol. succinyl-diaminopimelate desuccinylase (EC 3.5.1.18), encoded by BLBBGE_320.
- LL-2,6-Diaminoheptanedioate_C7H14N2O4 ⇌ meso-2,6-Diaminoheptanedioate_C7H14N2O4 in the cytosol. diaminopimelate epimerase (EC 5.1.1.7), encoded by BLBBGE_397.
- meso-2,6-Diaminoheptanedioate_C7H14N2O4 + H+_H → CO2_CO2 + L-Lysine_C6H15N2O2 in the cytosol. diaminopimelate decarboxylase (EC 4.1.1.20), encoded by BLBBGE_331.
- H2O_H2O + O-Phospho-L-homoserine_C4H8NO6P → Phosphate_HO4P + L-Threonine_C4H9NO3 in the cytosol. threonine synthase (EC 4.2.3.1), encoded by BLBBGE_499.
- L-Aspartate 4-semialdehyde_C4H7NO3 + H+_H + Nicotinamide adenine dinucleotide phosphate - reduced_C21H26N7O17P3 → L-Homoserine_C4H9NO3 + Nicotinamide adenine dinucleotide phosphate_C21H25N7O17P3 in the cytosol. homoserine dehydrogenase (NADPH) (EC 1.1.1.3), encoded by BLBBGE_501.
- ATP_C10H12N5O13P3 + L-Homoserine_C4H9NO3 → ADP_C10H12N5O10P2 + H+_H + O-Phospho-L-homoserine_C4H8NO6P in the cytosol. homoserine kinase (EC 2.7.1.39), encoded by BLBBGE_500.

Genes: BLBBGE_299, BLBBGE_501, BLBBGE_331, BLBBGE_397, BLBBGE_551, BLBBGE_210, BLBBGE_500, BLBBGE_320, BLBBGE_315, BLBBGE_623, BLBBGE_467, BLBBGE_499